Pathway figure: Proposed biosynthetic pathway leading to multiple Amaryllidaceae alkaloids
Paper: Transcriptome and metabolome profiling of Narcissus pseudonarcissus ‘King Alfred’ reveal components of Amaryllidaceae alkaloid metabolism. Aparna Singh, et al. Sci Rep. 2017;7:17356. PMC5725579, F1

Caption: Proposed biosynthetic pathway leading to multiple Amaryllidaceae alkaloids. Enzymes for which corresponding genes have been isolated from Amaryllidaceae are shown in bold black whereas from other plants are shown in bold grey. Broken arrow represents more than one biochemical reaction. Number in parenthesis corresponds to molecular ion m/z of [M + H] of alkaloid in positive MS mode detection. Abbreviations: PAL, phenylalanine ammonia lyase; C4H, trans-cinnamate hydroxylase (CYP73A1); 4CL, 4-hydroxycinnamoyl CoA ligase; HCT, hydroxycinnamoyl transferase; C3H, p-coumarate hydroxylase (CYP98A3); TYDC, tyramine decarboxylase; N4OMT, norbelladine 4-O-methyltransferase; NR, noroxomaritidine reductase; V11H, vittatine 11-hydroxylase; Sh/Q, shikimate/quinate.
